# fat-3 (Delta(6)-fatty-acid desaturase fat-3, Q23221), Caenorhabditis elegans

Lipid metabolism enzyme curated in SwissLipids (SLP:000000267). Curated reactions: 1.

- O2 + 2 [Fe(II)-cytochrome b5] + (9Z,12Z,15Z)-octadecatrienoyl-CoA + 2 H(+) => 2 H2O + 2 [Fe(III)-cytochrome b5] + (6Z,9Z,12Z,15Z)-octadecatetraenoyl-CoA [RHEA:47145]